GNB5 (Homo sapiens): relations recorded in PANTHER
These relations were computed from reaction records, so a cited paper may support only one of the underlying steps.

GNB5 catalyses a step that precedes the step catalysed by INPP5A [PMID 1374290, 1376928, 1599430, 1705565, 1718960, 2011584 and 10 more]; INPPL1 [PMID 1374684, 1381348, 2466336, 2833705, 7543144, 7624799 and 125 more].